RPS19BP1: innate immunity interactions
Curated in InnateDB. Organism: Homo sapiens.

RNF2 (RING1B) physically associates with RPS19BP1 (physical association). coimmunoprecipitation, epithelial cell, prostate gland, PMID 24457600